Vitagenes and the pathway of cellular stress response
Osteoporosis and alzheimer pathology: Role of cellular stress response and hormetic redox signaling in aging and bone remodeling. Carolin Cornelius, et al. Front Pharmacol. 2014;5:120. PMC4050335, F1

Vitagenes and the pathway of cellular stress response. Misfolded proteins cumulating in response to proteotoxic stresses trigger the cellular stress response. Hsps that are normally bound to HSF1, maintaining it in a repressed state before stress, are titrate away by damaged or misfolded proteins with resulting HSF-1 activation. Multi-step activation of HSF1 involves post-translational modifications, such as hyperphosphorylation, deacetylation, or sumoylation, which allow HSF1 to trimerize, translocate into the nucleus, and bind to heat shock elements (HSEs) in the promoter regions of its target Hsp genes. Nutritional anti-oxidants, are able to activate vitagenes, such as heme oxygenase, Hsp70, thioredoxin reductase and sirtuins which represent an integrated system for cellular stress tolerance. Activation of vitagene system, with up-regulation of HO-1, thioredoxin, GSH, and sirtuin, results in reduction of pro-oxidant conditions. During inflammaging, including aged-associated pathologies, such as Alzheimer’s disease and osteoporosis, a gradual decline in potency of the heat shock response occur and this may prevent repair of protein damage, leading to degeneration and cell death of critical parenchymal cells.

Automatic matches of the figure's words to Mus musculus gene names (unchecked): cy, Hsf1, Sirt1
